Organism: Homo sapiens

Regulation collected from pathway and interaction resources:
KTN1 (Kinectin) activates [this gene product] [HPRD, SIGNOR; PMID 10913441, 15316074]
DISC1 (Disrupted in schizophrenia 1 protein) activates [this gene product] [SIGNOR; PMID 17202468]
hsa-miR-203a-3p targets the mRNA of [this gene product] [miRTarBase; PMID 23884313]
Small molecules without a cited paper, each acts on [this gene product]: 134436906 [CancerDrugsDB]
Binding partners, no direction known: APC [SPIKE; PMID 20936779]; FYCO1 [HINT, IntAct, SPIKE; PMID 20562859, 25855459]; KIF5A [HINT, HPRD; PMID 10964943, 35271311]; [this gene product] [DIP, HINT, IntAct; PMID 17013387, 18004302, 28195215]; KLC3 [HINT, HPRD; PMID 26496610, 33961781, 35271311, 10491391]; NDRG1 [HPRD, SPIKE; PMID 17220478, 17145710]; RAPGEF2 [SPIKE; PMID 20936779]; SNAP23 [HPRD, Lit-BM-17; PMID 12475239]; SNAP25 [HPRD, Lit-BM-17; PMID 12475239]; YWHAB [DOMINO, HINT, HPRD, IntAct, SPIKE; PMID 15324660, 17353931, 33961781, 35271311, 17145710]; YWHAG [DOMINO, HINT, HPRD, IntAct, SPIKE; PMID 15324660, 17353931, 33961781, 35271311, 36931259, 17145710]; YWHAH [HINT, Lit-BM-17; PMID 11969417, 33961781, 35271311, 36931259, 17979178]; YWHAQ [HINT, HPRD, IntAct, SPIKE; PMID 15324660, 17353931, 33961781, 35271311, 17145710]; YWHAZ [DOMINO, HINT, HPRD, IntAct, SPIKE; PMID 15324660, 15161933, 17353931, 33961781, 35271311, 17145710]

Intercellular roles and location: intracellular

Target: KIF5B
Identifier: P33176
Protein name: Kinesin-1 heavy chain